Organism: Homo sapiens
Assembly: Heterodimer

Components:
1. pyridoxal 5'-phosphate (CHEBI:18405), 2 copies
2. GAD2 (Glutamate decarboxylase 2, UniProt Q05329), 1 copy
3. GAD1 (Glutamate decarboxylase 1, UniProt Q99259), 1 copy

Disease: Inherited congenital spastic tetraplegia [MONDO:0016215]: A non-progressive disorder of movement and/or posture resulting from defects in the developing central nervous system. Affected individuals manifest symmetrical, non-progressive spasticity and no adverse perinatal history or obvious underlying alternative diagnosis. Developmental delay, mental retardation and sometimes epilepsy can be part of the clinical picture.; Stiff-Person Syndrome (SPS) [EFO:0007498]: a disabling disorder characterised by muscle rigidity and episodic spasms of the musculature, thought to be due to autoimmune-mediated dysfunction of supraspinal GABAergic inhibitory neurons. Hyperexcitability of the motor cortex in SPS has been demonstrated. Production of auto-antibodies to GAD1 and GAD2 results in a reduction in brain levels of GABA, prominent in the motor cortex.
EC: 4.1.1.15
Reactome: R-HSA-947478, R-HSA-888583
Evidence: biological system reconstruction evidence based on orthology evidence used in manual assertion (ECO:0005544)
References: PMID 20636380

Complex: Glutamate decarboxylase 1/2 complex
Complex Portal accession: CPX-3065
Also called: DCE1-DCE2 complex; GAD1-GAD2 complex; GAD67/GAD65 complex; glutamic acid decarboxylase 1/2

An essential enzyme that catalyzes the production of the inhibitory neurotransmitter GABA (Gamma-aminobutyric acid, CHEBI:16865) from glutamate (CHEBI:16015) and controls fundamental processes such as neurogenesis, synaptogenesis, movement and tissue development, and protection against neural injury. Involved in intermediary metabolism, participating in the GABA shunt, which bypasses two steps of the TCA cycle. It is estimated that GAD1-GAD2 heterodimers constitute around 28% of the total GAD activity in cerebellar membranes.

Properties: Membrane-associated, mainly through the N-terminal domain of GAD2. As well as this heterodimer, the two GAD isoforms, GAD1 and GAD2, also form homodimers (CPX-3032 & CPX-3033).

Gene Ontology: glutamate decarboxylation to succinate (GO:0006540); protein-pyridoxal-5-phosphate linkage (GO:0018352); gamma-aminobutyric acid biosynthetic process (GO:0009449); gamma-aminobutyric acid secretion, neurotransmission (GO:0061534); negative regulation of synaptic transmission, GABAergic (GO:0032229); glutamate decarboxylase complex (GO:1902793); glutamate binding (GO:0016595); neurotransmitter biosynthetic process (GO:0042136)